L-arginine biosynthesis in Chlorobium phaeovibrioides (strain DSM 265 / 1930) (Prosthecochloris vibrioformis (strain DSM 265))

Class: Amino-acid biosynthesis

Regulator: Arginine repressor, gene argR (Cvib_0881), UniProt A4SEI7
  Location: Cytoplasm
  Function: Regulates arginine biosynthesis genes.

Sub-pathway: L-arginine from L-ornithine and carbamoyl phosphate
Step 2 of 3: Argininosuccinate synthase, gene argG (Cvib_0882), UniProt A4SEI8, EC 6.3.4.5
  L-citrulline + L-aspartate + ATP = 2-(N(omega)-L-arginino)succinate + AMP + diphosphate + H(+) [RHEA:10932]
  Location: Cytoplasm
  Evidence for the pathway: by sequence model

Sub-pathway: N(2)-acetyl-L-ornithine from L-glutamate
Step 2 of 4: Acetylglutamate kinase, gene argB (Cvib_0879), UniProt A4SEI5, EC 2.7.2.8
  N-acetyl-L-glutamate + ATP = N-acetyl-L-glutamyl 5-phosphate + ADP [RHEA:14629]
  Location: Cytoplasm
  Evidence for the pathway: by sequence model
